Pathway figure: CD28 regulates blast thoracic exposure-induced oxidative stress and apoptosis in brain tissue in mice via the PI3K/Nrf2/Keap1 signal pathway
Paper: CD28 Deficiency Ameliorates Thoracic Blast Exposure-Induced Oxidative Stress and Apoptosis in the Brain through the PI3K/Nrf2/Keap1 Signaling Pathway. Peifang Cong, et al. Oxid Med Cell Longev. 2019;2019:8460290. PMC6915017, F6
Text mining of the figure suggests these Homo sapiens genes: IL1B, CD28, SOD1
